MNXR185141: reaction in the MetaNetX namespace

Reaction: hexadecanoate (MNXM108) + ATP (MNXM3) + ACP (MNXM740696) = diphosphate (MNXM11) + AMP (MNXM728294)
Not balanced or not checked.
EC numbers: 6.2.1.y

The same reaction in each source database:
- ModelSEED rxn43423: ATP + Palmitate + ACP = PPi + AMP
